Phosphoglycerate kinase (gene PGK, UniProt Q181T8, HMDBP13055)

Organism: Clostridioides difficile 630
EC: 2.7.2.3
Domains: PGK (PF00162)

Pathways:
Biosynthesis of amino acids (map01230); Biosynthesis of secondary metabolites (map01110); Carbon metabolism (map01200); glycolysis; Glycolysis / Gluconeogenesis (map00010); Microbial metabolism in diverse environments (map01120)

Gene Ontology:
Biological process: glycolysis
Cellular component: cytoplasm
Molecular function: ATP binding; phosphoglycerate kinase activity

References:
PMID 16804543